Automatic matches of the figure's words to Homo sapiens gene names (unchecked): STAT3, BAX, CD4, CDH1

Caption: The comparison between the effects of allicin and DATS against digestive system cancers in vivo. The figure summarizes the different anticancer effects of allicin and DATS in vivo. Firstly, allicin and DATS have four consistent anticancer effects, including reducing tumor weight and volume, inducing apoptosis, inhibiting tumor invasion and metastasis, and enhancing tumor cell chemosensitivity. Both compounds can induce apoptosis by regulating apoptosis-related proteins. In addition, allicin can also induce apoptosis, inhibit tumor invasion and metastasis by inhibiting STAT3, and enhance tumor chemosensitivity through ROS-mediated mitochondrial pathway. However, DATS induces apoptosis by activating MAPK pathway and destroying cell microstructure, and inhibit invasion and metastasis by down regulating MMP-9 and up regulating E-cadherin. Allicin also has two more effects: enhancing the radiotherapy sensitivity of tumor cells and activating T cells and NK cells with the participation of recombinant interleukin-2. DATS has one more effect: increasing the expression of cytokines, including IL-12 and IFN-γ, TNF-α, to stimulate the immune response of the host.
Paper: Allicin in Digestive System Cancer: From Biological Effects to Clinical Treatment. Yang Zhou, et al. Front Pharmacol. 2022;13:903259. PMC9234177, F7
Pathway figure: Allicin in Digestive System Cancer: From Biological Effects to Clinical Treatment
